Fatty acid degradation in an unnamed organism
Subsystem of iKS1317 (BioModels BIOMD0000001087), a genome-scale metabolic model of an unnamed organism. It holds 32 reactions and 30 genes.
The model assigns no subsystems; reactions are grouped by the KEGG pathway of their KEGG reaction, so a group may be only a fragment of its pathway.

reaction | equation | compartment | EC | gene rule | PMID
FACOAL160: fatty-acid-CoA ligase (hexadecanoate) | ATP + CoA + Hexadecanoate (n-C16:0) -> AMP + Palmitoyl-CoA (n-C16:0CoA) + Diphosphate | cytoplasm | 6.2.1.3 | SC2G5.17 or SC2G5.16 or SC6G10.04 or SCC24.15 or SCC77.28c or SCC46.05c or SCE36.03 or 2SC10A7.10 or StBAC16H6.18c or SC4B5.02c or SC6F7.21 or SC7A12.11 or SCO4503 or SCO6790 | -
ACOAD7f: acyl-CoA dehydrogenase (hexadecanoyl-CoA) | FAD + Palmitoyl-CoA (n-C16:0CoA) <-> FADH2 + trans-Hexadec-2-enoyl-CoA | cytoplasm | 1.3.8.7 | SCI30A.11 or SCO2774 or SCO6787 | -
ECOAH7: 3-hydroxyacyl-CoA dehydratase (3-hydroxyhexadecanoyl-CoA) | (S)-3-Hydroxyhexadecanoyl-CoA <-> H2O + trans-Hexadec-2-enoyl-CoA | cytoplasm | 4.2.1.17 | SC5F2A.15 or SCD10.16 | -
ACACT1r: acetyl-CoA C-acetyltransferase | 2 Acetyl-CoA <-> Acetoacetyl-CoA + CoA | cytoplasm | 2.3.1.9 | SCE25.20 or SCD35.09 or SC8F4.03 or SC5F2A.14 or SC6A5.37 | -
HACD1: 3-hydroxyacyl-CoA dehydrogenase (acetoacetyl-CoA) | Acetoacetyl-CoA + H+ + NADH <-> (S)-3-Hydroxybutanoyl-CoA + NAD+ | cytoplasm | 1.1.1.35 | SC5F2A.15 | -
ECOAH1: 3-hydroxyacyl-CoA dehydratase (3-hydroxybutanoyl-CoA) | (S)-3-Hydroxybutanoyl-CoA <-> Crotonoyl-CoA + H2O | cytoplasm | 4.2.1.17 | SC5F2A.15 or SCD10.16 | -
ACOAD1f: acyl-CoA dehydrogenase (butanoyl-CoA) | Butanoyl-CoA + FAD <-> Crotonoyl-CoA + FADH2 | cytoplasm | 1.3.8.7 | SCI30A.11 or SCO2774 or SCO6787 | -
HBCOA3E: 3-hydroxybutyryl-CoA epimerase | (S)-3-Hydroxybutanoyl-CoA -> (R)-3-Hydroxybutanoyl-CoA | cytoplasm | 5.1.2.3 | SC5F2A.15 or SC6A5.38 | -
ACACT2r: acetyl-CoA C-acyltransferase (butanoyl-CoA) (r) | Acetyl-CoA + Butanoyl-CoA <-> 3-Oxohexanoyl-CoA + CoA | cytoplasm | 2.3.1.16 | 2SCG61.06c or SC1C3.15c or SCO6701 or pcaF | -
HACD2: 3-hydroxyacyl-CoA dehydrogenase (3-oxohexanoyl-CoA) | 3-Oxohexanoyl-CoA + H+ + NADH <-> (S)-3-Hydroxyhexanoyl-CoA + NAD+ | cytoplasm | 1.1.1.35 | SC5F2A.15 | -
ECOAH2: 3-hydroxyacyl-CoA dehydratase (3-hydroxyhexanoyl-CoA) | (S)-3-Hydroxyhexanoyl-CoA <-> H2O + trans-Hex-2-enoyl-CoA | cytoplasm | 4.2.1.17 | SC5F2A.15 or SCD10.16 | -
ACOAD2f: acyl-CoA dehydrogenase (hexanoyl-CoA) | FAD + Hexanoyl-CoA (n-C6:0CoA) <-> FADH2 + trans-Hex-2-enoyl-CoA | cytoplasm | 1.3.8.7 | SCI30A.11 or SCO2774 or SCO6787 | -
ACACT3r: acetyl-CoA C-acyltransferase (hexanoyl-CoA) (r) | Acetyl-CoA + Hexanoyl-CoA (n-C6:0CoA) <-> 3-Oxooctanoyl-CoA + CoA | cytoplasm | 2.3.1.16 | 2SCG61.06c or SC1C3.15c or SCO6701 or pcaF | -
HACD3: 3-hydroxyacyl-CoA dehydrogenase (3-oxooctanoyl-CoA) | 3-Oxooctanoyl-CoA + H+ + NADH <-> (S)-3-Hydroxyoctanoyl-CoA + NAD+ | cytoplasm | 1.1.1.35 | SC5F2A.15 | -
ECOAH3: 3-hydroxyacyl-CoA dehydratase (3-hydroxyoctanoyl-CoA) | (S)-3-Hydroxyoctanoyl-CoA <-> H2O + trans-Oct-2-enoyl-CoA | cytoplasm | 4.2.1.17 | SC5F2A.15 or SCD10.16 | -
ACOAD3f: acyl-CoA dehydrogenase (octanoyl-CoA) | FAD + Octanoyl-CoA (n-C8:0CoA) <-> FADH2 + trans-Oct-2-enoyl-CoA | cytoplasm | 1.3.8.7 | SCI30A.11 or SCO2774 or SCO6787 | -
ACACT4r: acetyl-CoA C-acyltransferase (octanoyl-CoA) (r) | Acetyl-CoA + Octanoyl-CoA (n-C8:0CoA) <-> 3-Oxodecanoyl-CoA + CoA | cytoplasm | 2.3.1.16 | 2SCG61.06c or SC1C3.15c or SCO6701 or pcaF | -
HACD4: 3-hydroxyacyl-CoA dehydrogenase (3-oxodecanoyl-CoA) | 3-Oxodecanoyl-CoA + H+ + NADH <-> (S)-3-Hydroxydecanoyl-CoA + NAD+ | cytoplasm | 1.1.1.35 | SC5F2A.15 | -
ECOAH4: 3-hydroxyacyl-CoA dehydratase (3-hydroxydecanoyl-CoA) | (S)-3-Hydroxydecanoyl-CoA <-> trans-Dec-2-enoyl-CoA + H2O | cytoplasm | 4.2.1.17 | SC5F2A.15 or SCD10.16 | -
ACOAD4f: acyl-CoA dehydrogenase (decanoyl-CoA) | Decanoyl-CoA (n-C10:0CoA) + FAD <-> trans-Dec-2-enoyl-CoA + FADH2 | cytoplasm | 1.3.8.7 | SCI30A.11 or SCO2774 or SCO6787 | -
ACACT5r: acetyl-CoA C-acyltransferase (decanoyl-CoA) (r) | Acetyl-CoA + Decanoyl-CoA (n-C10:0CoA) <-> 3-Oxododecanoyl-CoA + CoA | cytoplasm | 2.3.1.16 | 2SCG61.06c or SC1C3.15c or SCO6701 or pcaF | -
HACD5: 3-hydroxyacyl-CoA dehydrogenase (3-oxododecanoyl-CoA) | 3-Oxododecanoyl-CoA + H+ + NADH <-> (S)-3-Hydroxydodecanoyl-CoA + NAD+ | cytoplasm | 1.1.1.35 | SC5F2A.15 | -
ECOAH5: 3-hydroxyacyl-CoA dehydratase (3-hydroxydodecanoyl-CoA) | (S)-3-Hydroxydodecanoyl-CoA <-> trans-Dodec-2-enoyl-CoA + H2O | cytoplasm | 4.2.1.17 | SC5F2A.15 or SCD10.16 | -
ACOAD5f: acyl-CoA dehydrogenase (dodecanoyl-CoA) | Dodecanoyl-CoA (n-C12:0CoA) + FAD <-> trans-Dodec-2-enoyl-CoA + FADH2 | cytoplasm | 1.3.8.7 | SCI30A.11 or SCO2774 or SCO6787 | -
ACACT6r: acetyl-CoA C-acyltransferase (dodecanoyl-CoA) (r) | Acetyl-CoA + Dodecanoyl-CoA (n-C12:0CoA) <-> 3-Oxotetradecanoyl-CoA + CoA | cytoplasm | 2.3.1.16 | 2SCG61.06c or SC1C3.15c or SCO6701 or pcaF | -
HACD6: 3-hydroxyacyl-CoA dehydrogenase (3-oxotetradecanoyl-CoA) | 3-Oxotetradecanoyl-CoA + H+ + NADH <-> (S)-3-Hydroxytetradecanoyl-CoA + NAD+ | cytoplasm | 1.1.1.35 | SC5F2A.15 | -
ECOAH6: 3-hydroxyacyl-CoA dehydratase (3-hydroxytetradecanoyl-CoA) | (S)-3-Hydroxytetradecanoyl-CoA <-> H2O + trans-Tetradec-2-enoyl-CoA | cytoplasm | 4.2.1.17 | SC5F2A.15 or SCD10.16 | -
ACOAD6f: acyl-CoA dehydrogenase (tetradecanoyl-CoA) | FAD + Tetradecanoyl-CoA (n-C14:0CoA) <-> FADH2 + trans-Tetradec-2-enoyl-CoA | cytoplasm | 1.3.8.7 | SCI30A.11 or SCO2774 or SCO6787 | -
ACACT7r: acetyl-CoA C-acyltransferase (tetradecanoyl-CoA) (r) | Acetyl-CoA + Tetradecanoyl-CoA (n-C14:0CoA) <-> 3-Oxohexadecanoyl-CoA + CoA | cytoplasm | 2.3.1.16 | 2SCG61.06c or SC1C3.15c or SCO6701 or pcaF | -
HACD7: 3-hydroxyacyl-CoA dehydrogenase (3-oxohexadecanoyl-CoA) | 3-Oxohexadecanoyl-CoA + H+ + NADH <-> (S)-3-Hydroxyhexadecanoyl-CoA + NAD+ | cytoplasm | 1.1.1.35 | SC5F2A.15 | -
GLCOAS: glutaryl-CoA synthetase | ATP + CoA + Glutarate -> ADP + Glutaryl-CoA + Phosphate | cytoplasm | 6.2.1.6 | - | -
GLUTCOADHc: glutaryl-CoA dehydrogenase (citosol) | FAD + Glutaryl-CoA + H+ -> Crotonoyl-CoA + CO2 + FADH2 | cytoplasm | 1.3.8.6 | 2SCI34.03c | -

Genes: SC2G5.17, SC2G5.16, SC6G10.04, SCC24.15, SCC77.28c, SCC46.05c, SCE36.03, 2SC10A7.10, StBAC16H6.18c, SC4B5.02c, SC6F7.21, SC7A12.11, SCO4503, SCO6790, SCE25.20, SCD35.09, SC8F4.03, SC5F2A.14, SC6A5.37, 2SCG61.06c, SC1C3.15c, SCO6701, pcaF, SCI30A.11, SCO2774, SCO6787, SC5F2A.15, SCD10.16, 2SCI34.03c, SC6A5.38